cytidine(60) in tRNA(Asp) + S-adenosyl-L-methionine = 5-methylcytidine(60) in tRNA(Asp) + S-adenosyl-L-homocysteine + H(+)
Rhea reaction RHEA:51160

Left side:
- cytidine(60) in tRNA(Asp): GENERIC:12902; reactive part CMP residue (CHEBI:82748, position 60)
- S-adenosyl-L-methionine [S-adenosyl-L-methionine zwitterion]: CHEBI:59789; formula C15H23N6O5S, charge 1; SMILES C[S+](CC[C@H]([NH3+])C(=O)[O-])C[C@H]1O[C@@H](n2cnc3c(N)ncnc32)[C@H](O)[C@@H]1O
Right side:
- 5-methylcytidine(60) in tRNA(Asp): GENERIC:12905; reactive part 5-methylcytidine 5'-phosphate residue (CHEBI:74483, position 60)
- S-adenosyl-L-homocysteine [S-adenosyl-L-homocysteine zwitterion]: CHEBI:57856; formula C14H20N6O5S, charge 0; SMILES Nc1ncnc2c1ncn2[C@@H]1O[C@H](CSCC[C@H]([NH3+])C(=O)[O-])[C@@H](O)[C@H]1O
- H(+) [hydron]: CHEBI:15378; formula H, charge 1; SMILES [H+]
Reaction SMILES (left to right): *O[C@H]1[C@@H](O)[C@H](N2C=CC(N)=NC2=O)O[C@@H]1COP(*)(=O)[O-].C[S+](CC[C@H]([NH3+])C(=O)[O-])C[C@H]1O[C@@H](N2C=NC3=C2N=CN=C3N)[C@H](O)[C@@H]1O>>*O[C@H]1[C@@H](O)[C@H](N2C=C(C)C(N)=NC2=O)O[C@@H]1COP(*)(=O)[O-].NC1=NC=NC2=C1N=CN2[C@@H]1O[C@H](CSCC[C@H]([NH3+])C(=O)[O-])[C@@H](O)[C@H]1O.[H+]
Status: approved, chemically balanced.
Gene Ontology function: GO:0016428 tRNA (cytidine-N5)-methyltransferase activity
Specific form of: a cytidine in tRNA + S-adenosyl-L-methionine = a 5-methylcytidine in tRNA + S-adenosyl-L-homocysteine + H(+) (RHEA:61468)

Enzymes curated in Swiss-Prot (2 proteins, 1 organisms):
- Schizosaccharomyces pombe (strain 972 / ATCC 24843) (Fission yeast): trm4b, Multisite-specific tRNA:(cytosine-C(5))-methyltransferase trm4b (O13935; physiological direction left-to-right; curator inference; PMID:23074192); trm4a, Multisite-specific tRNA:(cytosine-C(5))-methyltransferase trm4a (Q9HGQ2; physiological direction left-to-right; curator inference; PMID:23074192)

Literature: PMID:23074192
